Organism: Homo sapiens
Source: DisGeNet, disease

Members (4):
ABCB6, FZD5, PAX6, SALL2

Category: Coloboma of eyelid